Possible Homo sapiens genes, matched automatically to the figure's text: PSMB6, YY1, DLL1, NOTCH1, NOTCH2, NOTCH3, NOTCH4, SIRT1, CSHL1, RBPJ, SMPX

Caption: The Notch signaling pathway. Notch pathway activation occurs when Notch ligand (Delta) expressed in signal-sending cells interacts with the Notch receptor, which contains extracellular (NECD), transmembrane (TM), and intracellular (NICD) domains. In signal-receiving cells, ligand-receptor binding induces the sequential proteolytic cleavage of NICD by ADAM and γ-secretase. The NICD translocates to the nucleus and attaches to the CSL transcription factor complex, thereby stimulating transcription of Notch target genes. Signal-sending cells maintain ligand-NECD binding and internalize it, followed by ligand endocytosis or recycling. Ginsenoside Rg5 binds to SIRT1, activating its negative regulator of Notch
Paper: Ginseng-derived compounds as potential anticancer agents targeting cancer stem cells. Ji-Sun Lee, et al. J Ginseng Res. 2024 Mar 12;48(3). PMC11068999, F3
Pathway figure: Notch signaling pathway
